# ArgR regulon

Organism: Bacteroides coprophilus DSM 18228
Source: RegPrecise 3
Regulator type: Transcription factor
Regulation mode: repressor
Size: 5 genes in 1 operons
Method: comparative genomics reconstruction; positions are relative to the first gene's start codon

Regulated operons:
Operon argR-argA2-argG-argC-argD
  Site: CAAGAATAATTATACAAT at -16 (score 5.5)
  argR (BACCOPRO_03285): Arginine regulatory protein ArgR
  argA2 (BACCOPRO_03286): Predicted N-succinyl-L-glutamate synthase (EC 2.3.1.-)
  argG (BACCOPRO_03287): Argininosuccinate synthase (EC 6.3.4.5)
  argC (BACCOPRO_03288): N-acetyl-gamma-glutamyl-phosphate reductase (EC 1.2.1.38)
  argD (BACCOPRO_03289): Acetylornithine aminotransferase (EC 2.6.1.11)

Biological process: Arginine biosynthesis
Effector: Arginine
Regulator family: ArgR
Regulator locus tag: BACCOPRO_03285
Regulog: ArgR - Bacteroidaceae
